Left side:
- 1'-[1,2-di-(9Z,12Z-octadecadienoyl)-sn-glycero-3-phospho]-3'-[2-(9Z,12Z-octadecadienoyl)-sn-glycero-3-phospho]-glycerol [1,2,2'-trilinoleoyl-1'-monolysocardiolipin(2−)]: CHEBI:83714; formula C63H110O16P2, charge -2; SMILES CCCCC/C=C\C/C=C\CCCCCCCC(=O)OC[C@H](COP(=O)([O-])OCC(O)COP(=O)([O-])OC[C@@H](CO)OC(=O)CCCCCCC/C=C\C/C=C\CCCCC)OC(=O)CCCCCCC/C=C\C/C=C\CCCCC
- 1-hexadecanoyl-2-(9Z,12Z-octadecadienoyl)-sn-glycero-3-phosphocholine: CHEBI:73002; formula C42H80NO8P, charge 0; SMILES CCCCC/C=C\C/C=C\CCCCCCCC(=O)O[C@H](COC(=O)CCCCCCCCCCCCCCC)COP(=O)([O-])OCC[N+](C)(C)C
Right side:
- 1',3'-bis-[1,2-di-(9Z,12Z-octadecadienoyl)-sn-glycero-3-phospho]-glycerol [tetralinoleoyl cardiolipin(2−)]: CHEBI:83581; formula C81H140O17P2, charge -2; SMILES CCCCC/C=C\C/C=C\CCCCCCCC(=O)OC[C@H](COP(=O)([O-])OCC(O)COP(=O)([O-])OC[C@@H](COC(=O)CCCCCCC/C=C\C/C=C\CCCCC)OC(=O)CCCCCCC/C=C\C/C=C\CCCCC)OC(=O)CCCCCCC/C=C\C/C=C\CCCCC
- 1-hexadecanoyl-sn-glycero-3-phosphocholine: CHEBI:72998; formula C24H50NO7P, charge 0; SMILES CCCCCCCCCCCCCCCC(=O)OC[C@@H](O)COP(=O)([O-])OCC[N+](C)(C)C
Reaction SMILES (left to right): CCCCC/C=C\C/C=C\CCCCCCCC(=O)OC[C@H](COP(=O)([O-])OCC(O)COP(=O)([O-])OC[C@@H](CO)OC(=O)CCCCCCC/C=C\C/C=C\CCCCC)OC(=O)CCCCCCC/C=C\C/C=C\CCCCC.CCCCC/C=C\C/C=C\CCCCCCCC(=O)O[C@H](COC(=O)CCCCCCCCCCCCCCC)COP(=O)([O-])OCC[N+](C)(C)C>>CCCCC/C=C\C/C=C\CCCCCCCC(=O)OC[C@H](COP(=O)([O-])OCC(O)COP(=O)([O-])OC[C@@H](COC(=O)CCCCCCC/C=C\C/C=C\CCCCC)OC(=O)CCCCCCC/C=C\C/C=C\CCCCC)OC(=O)CCCCCCC/C=C\C/C=C\CCCCC.CCCCCCCCCCCCCCCC(=O)OC[C@@H](O)COP(=O)([O-])OCC[N+](C)(C)C
Status: approved, chemically balanced.

Enzymes curated in Swiss-Prot (1 proteins, 1 organisms):
- Drosophila melanogaster (Fruit fly): Taz, Tafazzin (Q9V6G5; physiological direction left-to-right and right-to-left; experimental; PMID:19416660, PMID:17082194)

Literature: PMID:19416660

These participants make up RHEA:43800: 1'-[1,2-di-(9Z,12Z-octadecadienoyl)-sn-glycero-3-phospho]-3'-[2-(9Z,12Z-octadecadienoyl)-sn-glycero-3-phospho]-glycerol + 1-hexadecanoyl-2-(9Z,12Z-octadecadienoyl)-sn-glycero-3-phosphocholine = 1',3'-bis-[1,2-di-(9Z,12Z-octadecadienoyl)-sn-glycero-3-phospho]-glycerol + 1-hexadecanoyl-sn-glycero-3-phosphocholine
Specific form of: 1'-[1,2-diacyl-sn-glycero-3-phospho]-3'-[2-acyl-sn-glycero-3-phospho]-glycerol + a 1,2-diacyl-sn-glycero-3-phosphocholine = a cardiolipin + a 1-acyl-sn-glycero-3-phosphocholine (RHEA:80535)
